Relations of Homo sapiens ITGA4 in PhosphoSitePlus, through Pathway Commons

ITGA4 has its phosphorylation controlled by PRKACA [PMID 10604475, 11533025, 12837751, 15793570, 17603879, 18578522 and 22 more].